Curated chemical-gene interactions, Comparative Toxicogenomics Database
Organism: Equus caballus

Interactions in context:
- the compound results in decreased susceptibility to [salsolinol co-treated with [FTH1 protein binds to FTL protein]] (PMID 19433265)

Compound: Mannitol (MeSH D008353)
